MTIF2 (mitochondrial translational initiation factor 2)
Signalling relations curated in SPIKE. Organism: Homo sapiens.

Interacts with: CSNK2B (IP) [PMID 16713569]; ALK (Y2H) [PMID 17145710]; NFKBIB (Y2H) [PMID 14743216, 17145710]